# AgaR regulon

Organism: Streptococcus equi subsp. zooepidemicus MGCS10565
Source: RegPrecise 3
Regulator type: Transcription factor
Regulation mode: repressor
Size: 6 genes in 2 operons
Method: comparative genomics reconstruction; positions are relative to the first gene's start codon

Regulated operons:
- agaR. Site: ATTTTTGCTATAATCGTATT at -43 (score 4.7). Genes: agaR (Sez_0740): N-acetylgalactosamine utilization transcriptional regulator AgaR, GntR family.
- bgaC-gadV-gadW-gadE-gadF. Site: AATACGATTATAGCAAAAAT at -116 (score 4.7). Genes: bgaC (Sez_0741): Beta-galactosidase (EC 3.2.1.23); gadV (Sez_0742): Predicted galactosamine disaccharide-specific PTS system, IIB component (EC 2.7.1.69); gadW (Sez_0743): Predicted galactosamine disaccharide-specific PTS system, IIC component (EC 2.7.1.69); gadE (Sez_0744): Predicted galactosamine disaccharide-specific PTS system, IID component (EC 2.7.1.69); gadF (Sez_0745): Predicted galactosamine disaccharide-specific PTS system, IIA component (EC 2.7.1.69).

Biological process: N-acetylgalactosamine utilization
Effector: N-acetylgalactosamine
Regulator family: GntR/Others
Regulator locus tag: Sez_0740
Regulog: AgaR - Streptococcaceae
